# hsa-miR-16-5p (part 2 of 2)

Organism: Homo sapiens
Source: miRTarBase
Content: experimentally tested microRNA to target interactions; genes are those of the organism named

Weak evidence from HITS-CLIP, PMID 22473208, continued:
- TECPR2 (tectonin beta-propeller repeat containing 2)
- TET3 (tet methylcytosine dioxygenase 3)
- TFB1M (transcription factor B1, mitochondrial)
- TKTL1 (transketolase like 1)
- TM9SF2 (transmembrane 9 superfamily member 2)
- TMEM135 (transmembrane protein 135)
- TMEM138 (transmembrane protein 138)
- TMEM69 (transmembrane protein 69)
- TRAM1 (translocation associated membrane protein 1)
- U2SURP (U2 snRNP associated SURP domain containing)
- UBE2Q2 (ubiquitin conjugating enzyme E2 Q2)
- UBE3C (ubiquitin protein ligase E3C)
- USP3 (ubiquitin specific peptidase 3)
- USP31 (ubiquitin specific peptidase 31)
- VPS26C (VPS26 endosomal protein sorting factor C)
- VPS33B (VPS33B late endosome and lysosome associated)
- WIPI2 (WD repeat domain, phosphoinositide interacting 2)
- XTBD1 (XRN2 binding domain containing 1)
- ZBTB33 (zinc finger and BTB domain containing 33)
- ZBTB5 (zinc finger and BTB domain containing 5)
- ZNF91 (zinc finger protein 91)

Weak evidence from HITS-CLIP, PMID 23313552 (6):
- SLCO3A1 (solute carrier organic anion transporter family member 3A1)
- HNRNPA1 (heterogeneous nuclear ribonucleoprotein A1)
- MCFD2 (multiple coagulation factor deficiency 2, ER cargo receptor complex subunit)
- HNRNPA1L2 (heterogeneous nuclear ribonucleoprotein A1 like 2)
- NEGR1 (neuronal growth regulator 1)
- OCRL (OCRL inositol polyphosphate-5-phosphatase)

Weak evidence from HITS-CLIP, PMID 23706177 (3):
DCAF17 RS1 GLP2R

Weak evidence from HITS-CLIP, PMID 23824327 (9):
ANKRD36, TRAK1, ANKMY1, C3orf36, ADRA2B, BSPRY, KLHL40, CUL3, GPRC5A

Weak evidence from HITS-CLIP, PMID 27418678 (1):
- ZNF284 (zinc finger protein 284)

Weak evidence from Immunohistochemistry, Microarray, qRT-PCR, PMID 27157613 (2):
CCNJ, FUBP1

Weak evidence from Microarray, PMID 18362358 (52):
- ANAPC16 (anaphase promoting complex subunit 16)
- ASXL2 (ASXL transcriptional regulator 2)
- CARD8 (caspase recruitment domain family member 8)
- CDC14B (cell division cycle 14B)
- CEP63 (centrosomal protein 63)
- CPAP (centrosome assembly and centriole elongation protein)
- CREBL2 (cAMP responsive element binding protein like 2)
- DEMA1 (DPM1 ER membrane anchor 1)
- DIPK1A (divergent protein kinase domain 1A)
- ECHDC1 (ethylmalonyl-CoA decarboxylase 1)
- GOLGA5 (golgin A5)
- GOLPH3L (golgi phosphoprotein 3 like)
- GTF2H1 (general transcription factor IIH subunit 1)
- H3-3B (H3.3 histone B)
- HACE1 (HECT domain and ankyrin repeat containing E3 ubiquitin protein ligase 1)
- HDHD2 (haloacid dehalogenase like hydrolase domain containing 2)
- HERC6 (HECT and RLD domain containing E3 ubiquitin protein ligase family member 6)
- HPF1 (histone PARylation factor 1)
- HSDL2 (hydroxysteroid dehydrogenase like 2)
- HSP90B1 (heat shock protein 90 beta family member 1)
- HSPA1A (heat shock protein family A (Hsp70) member 1A)
- JUN (Jun proto-oncogene, AP-1 transcription factor subunit)
- LDAH (lipid droplet associated hydrolase)
- LYSET (lysosomal enzyme trafficking factor)
- MCL1 (MCL1 apoptosis regulator, BCL2 family member)
- MSH2 (mutS homolog 2)
- MTNAP1 (mitochondrial nucleoid associated protein 1)
- NIPAL2 (NIPA like domain containing 2)
- NT5DC1 (5'-nucleotidase domain containing 1)
- OMA1 (OMA1 zinc metallopeptidase)
- OSGEPL1 (O-sialoglycoprotein endopeptidase like 1)
- PABIR3 (PABIR family member 3)
- PDCD6IP (programmed cell death 6 interacting protein)
- PHKB (phosphorylase kinase regulatory subunit beta)
- PMS1 (PMS1 homolog 1, mismatch repair system component)
- PNN (pinin, desmosome associated protein)
- PRIM1 (DNA primase subunit 1)
- PRIMPOL (primase and DNA directed polymerase)
- PWWP2A (PWWP domain containing 2A)
- RAD51C (RAD51 paralog C)
- RHOT1 (ras homolog family member T1)
- RIDA (reactive intermediate imine deaminase A)
- RNASEL (ribonuclease L)
- SLC35A1 (solute carrier family 35 member A1)
- SLC35B3 (solute carrier family 35 member B3)
- TIA1 (TIA1 cytotoxic granule associated RNA binding protein)
- TRMT13 (tRNA methyltransferase 13)
- UGDH (UDP-glucose 6-dehydrogenase)
- UGP2 (UDP-glucose pyrophosphorylase 2)
- VPS45 (vacuolar protein sorting 45 homolog)
- WIPF1 (WAS/WASL interacting protein family member 1)
- ZNF559 (zinc finger protein 559)

Weak evidence from Microarray, PMID 21199864 (16):
ANAPC13, ARG2, ASPH, CHPT1, COMMD10, ENTREP3, EOLA2, KIF1B, NARF, PEDS1-UBE2V1, RNF111, RPS6KA3, SMURF2, SNRPC, SPRYD3, XKR8

Weak evidence from Microarray, qRT-PCR, PMID 18362358 (1):
- SKAP2 (src kinase associated phosphoprotein 2)

Weak evidence from Microarray, qRT-PCR, PMID 19738602 (1):
- AURKB (aurora kinase B)

Weak evidence from Northern blot, qRT-PCR, PMID 12434020 (1):
RARS1

Weak evidence from PAR-CLIP, HITS-CLIP, PMID 21572407 (1):
- UBR3 (ubiquitin protein ligase E3 component n-recognin 3)

Weak evidence from PAR-CLIP, PMID 20371350 (40):
CLEC2D, RASEF, KRT33B, TUBB2A, XKR7, UBE2H, PPM1A, MTMR3, AGO4, PLPBP, ARMC12, DLGAP3, BAG4, KLHL15, CHMP4B, SCAMP4, CCNT1, ZNF391, LANCL1, MSANTD4, WNK3, VAV2, NCKAP1, RAPH1, ZFP28,
CBX2, SMDT1, CMTM4, CCDC88C, GNG12, STRADB, RAB3IP, TGFBR3, TTLL5, FZD9, THRAP3, MTFR1L, CCDC80, TRMT9B, ZBTB16

Weak evidence from PAR-CLIP, PMID 21572407 (69):
- AP5Z1 (adaptor related protein complex 5 subunit zeta 1)
- B3GNT2 (UDP-GlcNAc:betaGal beta-1,3-N-acetylglucosaminyltransferase 2)
- BAZ2A (bromodomain adjacent to zinc finger domain 2A)
- BTN3A3 (butyrophilin subfamily 3 member A3)
- C11orf24 (chromosome 11 open reading frame 24)
- CA8 (carbonic anhydrase 8 (inactive))
- CACUL1 (CDK2 associated cullin domain 1)
- CANX (calnexin)
- CCDC83 (coiled-coil domain containing 83)
- CD2AP (CD2 associated protein)
- CDC42SE2 (CDC42 small effector 2)
- CLIP4 (CAP-Gly domain containing linker protein family member 4)
- CLSPN (claspin)
- CNKSR3 (CNKSR family member 3)
- CRK (CRK proto-oncogene, adaptor protein)
- CTDSPL (CTD small phosphatase like)
- DECR1 (2,4-dienoyl-CoA reductase 1)
- DNAJC10 (DnaJ heat shock protein family (Hsp40) member C10)
- EPM2AIP1 (EPM2A interacting protein 1)
- EXT1 (exostosin glycosyltransferase 1)
- FAM229B (family with sequence similarity 229 member B)
- FASN (fatty acid synthase)
- FBXL20 (F-box and leucine rich repeat protein 20)
- FCF1 (FCF1 rRNA-processing protein)
- FKBP1A (FKBP prolyl isomerase 1A)
- GABPA (GA binding protein transcription factor subunit alpha)
- GALNT1 (polypeptide N-acetylgalactosaminyltransferase 1)
- GNAT1 (G protein subunit alpha transducin 1)
- GOSR1 (golgi SNAP receptor complex member 1)
- GPR27 (G protein-coupled receptor 27)
- GSG1 (germ cell associated 1)
- HCFC2 (host cell factor C2)
- HOXA10 (homeobox A10)
- HOXC8 (homeobox C8)
- KANK1 (KN motif and ankyrin repeat domains 1)
- LRRFIP2 (LRR binding FLII interacting protein 2)
- LURAP1L (leucine rich adaptor protein 1 like)
- MAP4K2 (mitogen-activated protein kinase kinase kinase kinase 2)
- MBD4 (methyl-CpG binding domain 4, DNA glycosylase)
- MKX (mohawk homeobox)
- OSCAR (osteoclast associated Ig-like receptor)
- PAK2 (p21 (RAC1) activated kinase 2)
- PDCD1 (programmed cell death 1)
- PHLPP2 (PH domain and leucine rich repeat protein phosphatase 2)
- PLEKHA1 (pleckstrin homology domain containing A1)
- PLPP3 (phospholipid phosphatase 3)
- PNRC2 (proline rich nuclear receptor coactivator 2)
- POLDIP3 (DNA polymerase delta interacting protein 3)
- PRKAA1 (protein kinase AMP-activated catalytic subunit alpha 1)
- PRSS21 (serine protease 21)
- PTPRD (protein tyrosine phosphatase receptor type D)
- RALGAPB (Ral GTPase activating protein non-catalytic subunit beta)
- TAF13 (TATA-box binding protein associated factor 13)
- TAOK1 (TAO kinase 1)
- TARBP2 (TARBP2 subunit of RISC loading complex)
- TM7SF3 (transmembrane 7 superfamily member 3)
- TMEM161B (transmembrane protein 161B)
- UGT2B4 (UDP glucuronosyltransferase family 2 member B4)
- USP48 (ubiquitin specific peptidase 48)
- YIPF6 (Yip1 domain family member 6)
- YRDC (yrdC N6-threonylcarbamoyltransferase domain containing)
- YWHAQ (tyrosine 3-monooxygenase/tryptophan 5-monooxygenase activation protein theta)
- ZBTB10 (zinc finger and BTB domain containing 10)
- ZDHHC16 (zDHHC palmitoyltransferase 16)
- ZNF267 (zinc finger protein 267)
- ZNF275 (zinc finger protein 275)
- ZNF449 (zinc finger protein 449)
- ZNF585B (zinc finger protein 585B)
- ZNF704 (zinc finger protein 704)

Weak evidence from PAR-CLIP, PMID 22012620 (1):
SNTB2

Weak evidence from PAR-CLIP, PMID 22100165 (5):
ASCC1 DMRT2 LUC7L3 SIDT2 TLL1

Weak evidence from PAR-CLIP, PMID 22291592 (2):
CD180, MATCAP2

Weak evidence from PAR-CLIP, PMID 23446348 (25):
ZNF620, PIK3R1, TRIM35, ZFHX4, CRIM1, CBX6, CDK1, ZNRF2, DYNLL2, ZNF691, RCAN3, CHIC1, MSL1, RARB, SESTD1, DMPK, NNT, ASGR2, POM121C, SBNO1, AKR1B10, RAMAC, SLC2A3, PPIG, ELK4

Weak evidence from PAR-CLIP, PMID 23592263 (32):
- ABCC6 (ATP binding cassette subfamily C member 6)
- ACTR3B (actin related protein 3B)
- ALDH3B1 (aldehyde dehydrogenase 3 family member B1)
- AMOTL1 (angiomotin like 1)
- ATXN7L3B (ataxin 7 like 3B)
- C1orf226 (chromosome 1 open reading frame 226)
- CASKIN1 (CASK interacting protein 1)
- CHAC1 (ChaC glutathione specific gamma-glutamylcyclotransferase 1)
- CSNK1E (casein kinase 1 epsilon)
- DOCK11 (dedicator of cytokinesis 11)
- DYRK3 (dual specificity tyrosine phosphorylation regulated kinase 3)
- EFTUD2 (elongation factor Tu GTP binding domain containing 2)
- EIF1AX (eukaryotic translation initiation factor 1A X-linked)
- FGFR4 (fibroblast growth factor receptor 4)
- HEYL (hes related family bHLH transcription factor with YRPW motif like)
- NFIC (nuclear factor I C)
- NR6A1 (nuclear receptor subfamily 6 group A member 1)
- PEDS1 (plasmanylethanolamine desaturase 1)
- PHYHIP (phytanoyl-CoA 2-hydroxylase interacting protein)
- RBPJ (recombination signal binding protein for immunoglobulin kappa J region)
- REL (REL proto-oncogene, NF-kB subunit)
- RNF168 (ring finger protein 168)
- RUBCN (rubicon autophagy regulator)
- SH3BP4 (SH3 domain binding protein 4)
- SLC39A9 (solute carrier family 39 member 9)
- TM4SF1 (transmembrane 4 L six family member 1)
- TOB2 (transducer of ERBB2, 2)
- TPM2 (tropomyosin 2)
- TSC22D2 (TSC22 domain family member 2)
- VSIR (V-set immunoregulatory receptor)
- ZNF367 (zinc finger protein 367)
- ZNF460 (zinc finger protein 460)

Weak evidence from PAR-CLIP, PMID 23708386 (2):
- RASSF2 (Ras association domain family member 2)
- ZNRF1 (zinc and ring finger 1)

Weak evidence from PAR-CLIP, PMID 24398324 (12):
FZD6, HSPE1-MOB4, ZMAT3, SREK1, MOB4, ZCCHC3, LRIG2, PRICKLE2, ODF2L, ORC4, L2HGDH, RBBP6

Weak evidence from PAR-CLIP, PMID 26701625 (13):
- AURKAIP1 (aurora kinase A interacting protein 1)
- BCL2L12 (BCL2 like 12)
- CLU (clusterin)
- DENND6A (DENN domain containing 6A)
- DIAPH1 (diaphanous related formin 1)
- KMT2D (lysine methyltransferase 2D)
- MAP2K3 (mitogen-activated protein kinase kinase 3)
- PLEKHB2 (pleckstrin homology domain containing B2)
- POLR2E (RNA polymerase II, I and III subunit E)
- PPP6R3 (protein phosphatase 6 regulatory subunit 3)
- RUSF1 (RUS family member 1)
- SNCG (synuclein gamma)
- WDR13 (WD repeat domain 13)

Weak evidence from PAR-CLIP, PMID 27292025 (5):
EPCIP VOPP1 CARM1 JPT2 TXNIP

Weak evidence from Proteomics, PMID 18668040 (482):
AAAS ABCC4 ABCF1 ACOT8 ACTG1 ADGRE5 AFG2A AFG3L2 AGK AGRN AHCYL1 AHCYL2 AHNAK2 AIFM2 AIMP1 AK2 ALDH18A1 ALDH2 ALG2 ANKLE2 ANKRD17 ANPEP AP2B1 AP2M1 ARPC5L
ASB6 ASCC3 ASNS ATL2 ATP6V1B2 ATP6V1E1 ATP8A2 ATXN2L AUP1 B4GALT1 BAG6 BCAS2 BCCIP BMS1 BTF3 BYSL BZW1 C17orf75 C1orf56 CALR CAMK2G CASK CCPG1 CCT6B CD44
CD55 CDC123 CDC20 CDC23 CDC5L CDCA8 CDIPT CDK9 CDKN2A CENPF CHP1 CIAO2B CIB1 CKAP5 CLASP1 CLNS1A CLUH CMPK1 CNOT7 CNPY3 COA6 COA7 COMT COPS5 COPS7B
CPT1A CSDE1 CUL4A CYCS DAP3 DCAF13 DCAF7 DCUN1D5 DDX21 DDX31 DDX3X DDX3Y DDX41 DDX52 DDX54 DHX36 DHX37 DHX8 DIABLO DKC1 DLD DMAP1 DMD DNAAF5 DNAJA1
DNAJA2 DNAJA4 DNAJB1 DNAJC1 DNAJC15 DNAJC2 DNTTIP2 DOCK5 DSP DTD1 DUSP14 EARS2 ECPAS EDC4 EEF1A1 EEF1G EEF2 EFNB2 EIF1 EIF2A EIF2B2 EIF2B5 EIF3A EIF3C EIF3CL
EIF3E EIF3F EIF3H EIF3K EIF3M EIF4B EIF4G1 EIF4G3 EIF5 EIF5B ELAC2 ELOVL1 ELOVL5 ELP3 EMC6 EML4 ENY2 EPHA2 ERLIN2 FASTKD2 FASTKD4 FDXR FNTA FTH1 FTL
G3BP2 GALNT3 GARS1 GEMIN4 GEMIN5 GLT8D1 GOLT1B GPATCH4 GRB2 GRPEL2 GRWD1 GTF3C1 GTF3C2 GTF3C3 GTF3C4 GTPBP8 HEATR1 HIGD1A HNRNPDL HSD17B8 HSP90AA1 HSPA1B HSPA4L HSPA5 HSPA9
HSPBP1 HSPD1 HSPH1 HTRA1 HYAL3 IARS1 IDH3A IMPDH2 INF2 INTS5 IPO11 IPO7 ITGB4 IWS1 KDM2A KDSR KIDINS220 KIF14 KIF23 KIF2A KIF2C KIN KPNA2 L1CAM LAMB1
LAMB3 LAMTOR1 LAMTOR4 LARP1 LARP4 LIN7C LMAN2L LMF2 LMO7 LRPPRC LSG1 LSM10 LUC7L LY6K LYAR MACF1 MAIP1 MALSU1 MARS1 MDN1 MEPCE MERTK METAP2 MFN2 MICU2
MIX23 MKI67 MLLT1 MORF4L1 MOV10 MPDU1 MRFAP1 MRM3 MRPL1 MRPL10 MRPL12 MRPL21 MRPL3 MRPS10 MRPS14 MRPS2 MRPS23 MRPS25 MRPS31 MRPS35 MRRF MTHFD1L MTHFD2 NAA10 NACA
NAMPT NARS1 NARS2 NCAPD2 NCAPG NDUFA9 NDUFAF4 NEMF NIBAN2 NLE1 NOC3L NOC4L NOL11 NOP10 NOP14 NOP53 NRP1 NT5C3A NTHL1 NUP160 NUP50 OGDH OXNAD1 PA2G4 PABPC4
PACSIN3 PAK1IP1 PCK2 PCMT1 PDF PDHX PDIA6 PDLIM5 PDPR PELO PEX14 PHIP PHLDA2 PLAUR PLCXD2 PLEC PLRG1 POFUT1 POLDIP2 POLR1C POLR3A PON2 PPA1 PPAN PPP2R1A
PPP6C PPT1 PRKAR1A PRNP PRPSAP1 PRRC2C PSMC2 PSMD11 PSMD12 PSME3 PSME4 PSPH PTPRJ PTRH1 PUM1 PVR PYGB QSOX2 RAB12 RAB1A RABGGTB RACGAP1 RANGAP1 RBM15B RBM28
RBM6 RBMS1 RBMS3 RCC1L RCL1 RHOF RIF1 RIOX2 RMDN1 RPL10 RPL10L RPL12 RPL13 RPL14 RPL21 RPL27A RPL3 RPL30 RPL31 RPL4 RPL5 RPL6 RPL9 RPLP0 RPLP1
RPRD1B RPRD2 RPS12 RPS2 RPS25 RPS27 RPS3A RPS6 RPSA RRP12 RRP15 RRP36 RRP9 SACM1L SARS1 SCAF4 SCAMP3 SDHAF2 SEC11A SEC61A1 SERBP1 SERPINB5 SFXN1 SGTA SLC1A5
SLC25A32 SLC25A6 SLC27A4 SLC29A1 SLC30A1 SLC38A2 SLC39A14 SLC3A2 SLC4A1AP SLC7A5 SLIRP SMAD1 SMAD5 SMPD4 SNRPA1 SNRPB2 SNX12 SNX15 SNX6 SPCS3 SPTBN2 SRP19 SRP68 SRP72 SRPK1
SSU72 STAU1 STEAP3 STIP1 STRAP STX4 STXBP3 SUCLA2 SUPT16H SYF2 SYPL1 TACO1 TAF15 TAF9 TBL3 TELO2 TFAP4 TFPI TGFBI THEM4 TIMM13 TIMM17A TMBIM6 TMEM126A TMEM41A
TMEM87A TMTC3 TNFAIP2 TNFRSF10A TNFRSF12A TNPO1 TNPO3 TPBG TPT1 TRAP1 TRIM32 TRMT1 TRMT10C TRUB2 TSPAN3 TTC1 TTC17 TTF2 TTLL12 TUBA1C TUBB TUBB3 TUBB4B UBE2C UGT8
UQCC3 USP7 USP9X UTP14A UTP20 UTP23 UTP3 UTP4 UXT VAMP8 VASN VIM VMA21 VMP1 WARS1 WBP11 WDR18 WDR3 WDR43 WDR75 WNT5A XPNPEP3 XPO1 XPOT YARS2
YBX1 YBX3 YIPF4 ZC3H11A ZNF598 ZNRD2 ZRANB2

Weak evidence from Sequencing, PAR-CLIP, PMID 20371350 (56):
- GPR180 (G protein-coupled receptor 180)
- USP15 (ubiquitin specific peptidase 15)
- SNX16 (sorting nexin 16)
- N4BP1 (NEDD4 binding protein 1)
- ATAD5 (ATPase family AAA domain containing 5)
- EN2 (engrailed homeobox 2)
- USP42 (ubiquitin specific peptidase 42)
- HNRNPA2B1 (heterogeneous nuclear ribonucleoprotein A2/B1)
- PRKAR2A (protein kinase cAMP-dependent type II regulatory subunit alpha)
- CAPZA2 (capping actin protein of muscle Z-line subunit alpha 2)
- SETD1B (SET domain containing 1B, histone lysine methyltransferase)
- OSBPL3 (oxysterol binding protein like 3)
- SALL1 (spalt like transcription factor 1)
- NUFIP2 (nuclear FMR1 interacting protein 2)
- UBN2 (ubinuclein 2)
- HAUS3 (HAUS augmin like complex subunit 3)
- TMEM245 (transmembrane protein 245)
- CPSF7 (cleavage and polyadenylation specific factor 7)
- KPNA1 (karyopherin subunit alpha 1)
- FLCN (folliculin)
- GABARAPL1 (GABA type A receptor associated protein like 1)
- SOWAHC (sosondowah ankyrin repeat domain family member C)
- STK38 (serine/threonine kinase 38)
- PABIR2 (PABIR family member 2)
- PAG1 (phosphoprotein membrane anchor with glycosphingolipid microdomains 1)
- PAGR1 (PAXIP1 associated glutamate rich protein 1)
- LAMP2 (lysosome associated membrane protein 2)
- SZRD1 (SUZ RNA binding domain containing 1)
- JARID2 (jumonji and AT-rich interaction domain containing 2)
- HOXA3 (homeobox A3)
- CEP55 (centrosomal protein 55)
- VPS4A (vacuolar protein sorting 4 homolog A)
- YTHDC1 (YTH N6-methyladenosine RNA binding protein C1)
- ABL2 (ABL proto-oncogene 2, non-receptor tyrosine kinase)
- CDC37L1 (cell division cycle 37 like 1, HSP90 cochaperone)
- PI4K2B (phosphatidylinositol 4-kinase type 2 beta)
- PLAG1 (PLAG1 zinc finger)
- E2F7 (E2F transcription factor 7)
- SMAD7 (SMAD family member 7)
- YWHAH (tyrosine 3-monooxygenase/tryptophan 5-monooxygenase activation protein eta)
- TLK1 (tousled like kinase 1)
- RIMS3 (regulating synaptic membrane exocytosis 3)
- KIF5B (kinesin family member 5B)
- CDADC1 (cytidine and dCMP deaminase domain containing 1)
- GNB1 (G protein subunit beta 1)
- CYP26B1 (cytochrome P450 family 26 subfamily B member 1)
- C1orf21 (chromosome 1 open reading frame 21)
- PHKA1 (phosphorylase kinase regulatory subunit alpha 1)
- TFAP2A (transcription factor AP-2 alpha)
- AVL9 (AVL9 cell migration associated)
- IVNS1ABP (influenza virus NS1A binding protein)
- CDCA4 (cell division cycle associated 4)
- SRSF1 (serine and arginine rich splicing factor 1)
- CCNE2 (cyclin E2)
- MYO5A (myosin VA)
- PHF19 (PHD finger protein 19)

Weak evidence from Sequencing, PMID 20371350 (146):
UBE2Q1 MIB1 CDC27 C2orf42 CALU GCC1 KMT2A KCNG3 STK33 DESI1 UTP25 PPP1R11 RIC1 DNAJC9 TMEM168 SAV1 BTG2 DMTF1 ATP5MC3 CARD10 FAT3 ATF7 ZRANB1 AP2A1 DDHD2
AGO2 ONECUT2 RAB23 CAMSAP1 LATS1 PDK4 SLC39A10 SP1 CAAP1 FEM1C H2BC21 PTPN3 FBXW7 SIPA1L2 ARL3 PABIR1 ADGRL1 RNF217 CDC37 IFT74 TLE4 PRR3 SF3A3 TIMM10B SEH1L
MYO5B CDK17 PLSCR4 UBFD1 SLC11A2 NSF PRKAB2 TERF2IP KCNC4 ZBTB34 RAB1B MLLT6 CFAP45 FURIN PDE4D ATXN7L3 SLC35B2 BCL11B AADAT SIRT4 GTPBP1 RNMT TNRC6B RFK MAP4
ACBD5 PIP4P1 TRIM44 BFAR TMEM255A PTPDC1 XPO7 CXorf38 CDV3 NIN CNNM2 VEZT FAM89A SPRED1 NHLRC3 PNP SLC9A6 CYB561A3 MED13 SYNJ1 HAPSTR1 CDC25A SLC35A4 IPPK USP53
OIP5 ASH1L SON ATP13A3 ZNF207 CAMKK2 NCKAP5L PAQR3 FAM168A FYRD1 SPATA2 FBXL18 EXD2 TMEM100 AP3D1 AGPAT5 MGAT4A RUNX1T1 GLRX SGK3 C8orf44 EPC1 TOX4 ENPP4 GATAD2A
MTHFR HELZ ZFHX3 CRKL PAPOLG UFC1 RNF149 KATNAL1 TEX15 DLC1 KIF5A ATG14 CCT3 TMCC1 ZNRF3 ATOX1 SLC25A39 PHC3 COXFA4 RNF144B EDC3

Weak evidence from TRAP, PMID 24510096 (2):
ZEB2, MYC

Weak evidence from pSILAC, PMID 18668040 (4):
- MRPL20 (mitochondrial ribosomal protein L20)
- PISD (phosphatidylserine decarboxylase)
- UBE2V1 (ubiquitin conjugating enzyme E2 V1)
- ZNF384 (zinc finger protein 384)

Weak evidence from pSILAC, Proteomics, PMID 18668040 (9):
SELENOI, RTN4, TOMM34, NAA25, LAMTOR3, LAMTOR2, PHLDB2, VTI1B, NAA15

Weak evidence from pSILAC, Proteomics;Other, PMID 18668040 (77):
ABCF2, ABHD10, ACP2, ADSS2, ALG3, ATG9A, CA12, CACNA2D1, CARD19, CDK5RAP1, CHORDC1, DNAJB4, EGFR, EIF4E, F2, FNDC3B, GALNT7, GFM1, GFPT1, GNL3L, GPAM, GSTM4, HARS1, HARS2, HMOX1,
IFRD1, IFRD2, IGF2R, IPO4, ITGA2, KCNN4, KPNA3, LAMC1, LAMTOR5, LUZP1, LYPLA2, MCU, MLLT11, MMS19, NAPG, NOB1, NPR3, PAFAH1B2, PANX1, PLK1, PNPLA6, PPIF, PPP2R5C, PSAT1, PTCD3,
RAB30, RFT1, SEC24A, SERPINE2, SHOC2, SLC12A2, SLC16A3, SLC25A22, SLC38A1, SLC38A5, SLC7A1, SPOUT1, SPTLC1, SQSTM1, SRPRA, SRPRB, TMEM109, TMEM43, TNFSF9, TOR4A, TPM3, TXN2, UBE2S, UBE4A, UTP15,
YIF1B, ZNF622

Weak evidence from proteomics analysis, PMID 18362358 (6):
- ACTR1A (actin related protein 1A)
- CSHL1 (chorionic somatomammotropin hormone like 1)
- RAB9B (RAB9B, member RAS oncogene family)
- CFL2 (cofilin 2)
- CRHBP (corticotropin releasing hormone binding protein)
- TPI1 (triosephosphate isomerase 1)

Weak evidence from qRT-PCR, PMID 18362358 (2):
- PDCD4 (programmed cell death 4)
- RAB21 (RAB21, member RAS oncogene family)

Weak evidence from qRT-PCR, PMID 26293467 (1):
- YY1AP1 (YY1 associated protein 1)

Weak evidence from qRT-PCR, proteomics analysis, PMID 18362358 (1):
WT1
